MNXR160375: Formation of 2-Linoleoylglycerophosphocholine by Phospholipase A2

Reaction: phosphatidylcholine(1+) + H2O = R total 2 position + 2-Linoleoylglycerophosphocholine
Not balanced or not checked.
Compounds:
- phosphatidylcholine(1+) (MNXM726687; chebi:49183), C10H19NO8P*2, charge 1, SMILES [*]C(=O)OCC(COP(=O)(O)OCC[N+](C)(C)C)OC([*])=O
- H2O (WATER; mnx:WATER), H2O, charge 0, SMILES [H]O[H]
- R total 2 position (MNXM739609; biggM:Rtotal2), CO2*, charge -1, SMILES [*]C(=O)[O-]
- 2-Linoleoylglycerophosphocholine (MNXM744807; biggM:pchol2linl_hs), C27H53NO7P, charge 1, SMILES CCCCCCC=CC/C=C\CCCCCCCC(=O)OC(CO)COP(=O)(O)OCC[N+](C)(C)C

The same reaction in each source database:
- BiGG PCHOL2LINL_HSPLA2 (Formation of 2-Linoleoylglycerophosphocholine by Phospholipase A2): H+ + R total 2 position + 2-Linoleoylglycerophosphocholine = H2O H2O + Phosphatidylcholine (homo sapiens)
